# GalR/GalS regulon

Organism: Yersinia pestis KIM
Source: RegPrecise 3
Regulator type: Transcription factor
Regulation mode: repressor (activator)
Size: 5 genes in 3 operons
Method: comparative genomics reconstruction; positions are relative to the first gene's start codon

Regulated operons:
Operon galR
  Site: TGATGTAAGCGGTTACCCTA at 32 (score 5.4)
  galR (y3183): galactose operon repressor galR
Operon mglB
  Site: TTGTGTAACCGGTTTCAATC at -229 (score 5.8)
  mglB (y2662): beta-methylgalactoside ABC transporter, periplasmic binding protein
Operon galE-galT-galK
  Site: GAGTGTAAACGATTCCATTA at -95 (score 6.4)
  galE (y3043): UDP-galactose-4-epimerase
  galT (y3044): galactose-1-phosphate uridylyltransferase
  galK (y3045): galactokinase

Biological process: Galactose utilization
Effector: Galactose
Regulator family: LacI
Regulator locus tag: y3183
Regulog: GalR/GalS - Enterobacteriales
